aloin biosynthesis

Source: MetaCyc pathway diagram

Identifier: PWY-6312

Processes:
1. 7 H+ + 8 malonyl-CoA => 8 CO2 + octoketide + 8 coenzyme A + H2O
   catalysed by: type III polyketide synthase; octaketide synthase
2. octoketide => chrysophanol anthrone
3. 7 H+ + 8 malonyl-CoA => H2O + 8 coenzyme A + octoketide 4b + 8 CO2
   catalysed by: type III polyketide synthase; octaketide synthase
4. octoketide 4b => chrysophanol anthrone
5. chrysophanol anthrone => barbaloin
